FLT1-VEGF165B complex
Homo sapiens, CORUM

VEGF165b prevents activation of VEGFR1-STAT3 signaling by VEGF165a and hence inhibits angiogenesis and perfusion recovery in PAD (peripheral arterial disease) (PMID: 27974423). VEGF-A165b is a splice variant of VEGFA.

Synonyms: VEGFA165B-VEGFR1 complex
Functions: cell surface receptor protein tyrosine kinase signaling pathway; negative regulation of angiogenesis; vascular endothelial growth factor signaling pathway; vascular endothelial growth factor receptor signaling pathway
Cell line: HEK293 Cells
Purification: coimmunoprecipitation; pull down
Reference: PMID 27974423

Subunits (2):
- FLT1 (fms related receptor tyrosine kinase 1): Vascular endothelial growth factor receptor 1
- VEGFA (vascular endothelial growth factor A): Vascular endothelial growth factor A, long form
